Possible Homo sapiens genes, matched automatically to the figure's text: CDC20, ATM, MRE11, RAD51, GC, OCEL1, MYB, TOMT, PSC
Possible Mus musculus genes, matched automatically to the figure's text: rh, dp, Cdc20, Atm, Rad51, Gc, Ocel1, Myb, Tomt, Pscs

Caption: The arrow on top displays the harvest time of RNA-seq samples. Blue filled time points represent samples taken from MT−, red filled time points are samples from MT+ and red/blue filling indicates sampling for both mating types. The approximate timing of different cell cycle phases is shown below the arrow. a Cellular processes taking place in both mating types in response to SIP, (b, c) cellular responses to SIP unique for MT+ and MT−, respectively. Genes that are significantly up- or downregulated in response to SIP are depicted with a green or red arrow, respectively. Physiological events are indicated in cyan. PPP = pentose phosphate pathway, IDH = isocitrate dehydrogenase, P5CS = Δ1-pyrroline-5-carboxylate synthetase, P5CR = Δ1-pyrroline-5-carboxylate reductase and CDPS = cyclodipeptide synthase. “SIG” follows the nomenclature for conserved sexual genes used in Ferrante et al. (2019) [].
Paper: Mating type specific transcriptomic response to sex inducing pheromone in the pennate diatom Seminavis robusta. Gust Bilcke, et al. ISME J. 2021 Feb;15(2):562-576. PMC8027222, F6
Pathway figure: Mating type specific transcriptomic response to sex inducing pheromone in the pennate diatom Seminavis robusta
